# 2(1H)-Quinolinone
KEGG compound C06415
Also called: Quinolin-2(1H)-one

Properties:
- Formula: C9H7NO
- Exact mass: 145.0528
- Mol weight: 145.16

Reactions:
- Quinoline + Acceptor + H2O <=> 2(1H)-Quinolinone + Reduced acceptor (R05152, EC 1.3.99.17)

Comment:
- Quinolin-2-ol (iminol tautomer)

Cross-references:
- CAS: 59-31-4
- PubChem: 8650
- ChEBI: 18289
- KNApSAcK: C00044432
- PDB-CCD: OCH[PDBj]
- J-GLOBAL: J4.598E
